Energy metabolism in childhood neurodevelopmental disorders
Energy metabolism in childhood neurodevelopmental disorders. Oyarzábal A, et al. EBioMedicine. 2021 Jul;69:103474. PMC8324816, F2

Perinatal to early infancy versus childhood to adolescence brain metabolism. Only main variations between both development times are shown. (a) In the neonatal brain, lactate and ketone bodies (KBs) uptake versus glucose ratio is higher than in the adult brain. Upon importation of glucose into the neuron, it will be preferentially metabolized through the pentose phosphate pathway, generating both NADPH and precursors for the synthesis of nucleotides, as well as key element in the antioxidant defense of the cell. Glucose might also be further metabolized for the generation of oxalacetate, a-Ketoglutarate and pyruvate, all precursors of amino acids which also have specific roles as neurotransmitters (NTs), as is the synthesis of glutamate. Lactate and KBs are taken up by the cell at much higher rates than found in adults. They undergo metabolism for the production of Acetyl CoA, which can either enter the TCA cycle, producing NADH used by the mitochondrial electron transport chain for ATP synthesis, or for sterol synthesis, such as cholesterol, a key element for neurodevelopment signaling and essential component of membranes. KBs are preferentially used over lactate for fatty acid synthesis. (b) The astrocyte neuron lactate shuttle metabolism model is roughly represented for the adult brain metabolism scheme. Multichannel Transporters (MCRs) transport metabolites through membranes into the specified compartment.

Automatic matches of the figure's words to Mus musculus gene names (unchecked): Ng, Ie, nt
